Text mining of the figure suggests these Mus musculus genes: ras, Stat1, Stat2, Irf9, Pml

Caption: Model depicting the link between oncogenic Ras, DNA damage, type I interferon response, TNF, death receptors, and the p53 pathway to the apoptotic response and tumor regression observed in C/EBPβ-depleted tumors. Arrows and asterixes represent statistically significant up- (orange) or downregulated (purple) transcripts (FDR < 0.1) or proteins (p < 0.05) in the C/EBPβ-depleted regressing tumors
Paper: C/EBPβ deletion in oncogenic Ras skin tumors is a synthetic lethal event. Zachary J. Messenger, et al. Cell Death Dis. 2018 Nov;9(11):1054. PMC6189130, F8
Pathway figure: C/EBPB deletion in oncogenic Ras skin tumors is a synthetic lethal event
